MNXR201526: reaction in the MetaNetX namespace

Reaction: Na(+) (MNXM27) [side 1] + (R)-noradrenaline (MNXM31869) [side 1] + chloride (MNXM735978) [side 1] = Na(+) (MNXM27) [side 2] + (R)-noradrenaline (MNXM31869) [side 2] + chloride (MNXM735978) [side 2]
Mass and charge balanced. Transport between compartments.

The same reaction in each source database:
- Rhea 70923: (R)-noradrenaline(out) + chloride(out) + Na(+)(out) = (R)-noradrenaline(in) + chloride(in) + Na(+)(in)
